Hayer2005_AMPAR_CaMKII_strong_coupling (BioModels MODEL9087255381) (part 2 of 7)

Publication: PMID 16110334

12. CaM_slash_dephosph_minus_neurogranin_PSD: CaM_slash_neurogranin_star__PSD [geometry_sbo_1_sbc_] <=> CaM_slash_neurogranin_PSD [geometry_sbo_1_sbc_]
   rate = kf * CaM_slash_neurogranin_star__PSD - kb * CaM_slash_neurogranin_PSD
   with kf = 5e-20 litre second^-1, kb = 0 litre second^-1
   This is put in to keep the basal levels of neurogranin* experimentally reasonable. From various papers, specially Ramakers et al JBC 270:23 1995 13892-13898, it looks like the basal level of phosph is between 20 and 40%. I est around 25 % The kf of 0.005 gives around this level at basal PKC activity levels of 0.1 uM active PKC.
13. PP1_slash_dissoc_minus_PP1_minus_I1: PP1_slash_PP1_minus_I1 [geometry] <=> PP1_minus_active [geometry] + PP1_slash_I1 [geometry]
   rate = kf * PP1_slash_PP1_minus_I1 - kb * PP1_minus_active * PP1_slash_I1
   with kf = 9e-17 litre second^-1, kb = 0 litre^2 10^-6 mole^-1 second^-1
   Let us assume that the equil in this case is very far over to the right. This is probably safe.
14. PP2B_slash_Ca_minus_bind_minus_CaNAB_minus_Ca2: 2 Ca [geometry] + PP2B_slash_CaNAB_minus_Ca2 [geometry] <=> CaNAB_minus_Ca4 [geometry]
   rate = kf * Ca^2 * PP2B_slash_CaNAB_minus_Ca2 - kb * CaNAB_minus_Ca4
   with kf = 3.24008e-16 litre^3 10^-6 mole^-2 second^-1, kb = 9e-17 litre second^-1
   This process is probably much more complicated and involves CaM. However, as I can\'t find detailed info I am bundling this into a single step. Based on Steemer and Klee pg 6863, the Kact is 0.5 uM. kf/kb = 1/(0.5 * 6e5)^2 = 1.11e-11
15. PP2B_slash_Ca_minus_bind_minus_CaNAB: PP2B_slash_CaNAB [geometry] + 2 Ca [geometry] <=> PP2B_slash_CaNAB_minus_Ca2 [geometry]
   rate = kf * PP2B_slash_CaNAB * Ca^2 - kb * PP2B_slash_CaNAB_minus_Ca2
   with kf = 9.0072e-13 litre^3 10^-6 mole^-2 second^-1, kb = 9e-17 litre second^-1
   going on the experience with CaM, we put the fast (high affinity) sites first. We only know (Stemmer and Klee) that the affinity is < 70 nM. Assuming 10 nM at first, we get kf = 2.78e-8, kb = 1. Try 20 nM. kf = 7e-9, kb = 1
16. PP2B_slash_CaMCa4_minus_bind_minus_CaNAB: CaM_minus_Ca4 [geometry] + CaNAB_minus_Ca4 [geometry] <=> CaM_Ca_n_minus_CaNAB [geometry]
   rate = kf * CaM_minus_Ca4 * CaNAB_minus_Ca4 - kb * CaM_Ca_n_minus_CaNAB
   with kf = 5.39995e-14 litre^2 10^-6 mole^-1 second^-1, kb = 9e-17 litre second^-1
17. PKA_slash_cAMP_minus_bind_minus_site_minus_B1: PKA_slash_R2C2 [geometry] + cAMP [geometry] <=> PKA_slash_R2C2_minus_cAMP [geometry]
   rate = kf * PKA_slash_R2C2 * cAMP - kb * PKA_slash_R2C2_minus_cAMP
   with kf = 4.86e-15 litre^2 10^-6 mole^-1 second^-1, kb = 2.97e-15 litre second^-1
   Hasler et al FASEB J 6:2734-2741 1992 say Kd =1e-7M for type II, 5.6e-8 M for type I. Take mean which comes to 2e-13 #/cell Smith et al PNAS USA 78:3 1591-1595 1981 have better data. First kf/kb=2.1e7/M = 3.5e-5 (#/cell). Ogreid and Doskeland Febs Lett 129:2 287-292 1981 have figs suggesting time course of complete assoc is < 1 min.
18. PKA_slash_cAMP_minus_bind_minus_site_minus_B2: PKA_slash_R2C2_minus_cAMP [geometry] + cAMP [geometry] <=> PKA_slash_R2C2_minus_cAMP2 [geometry]
   rate = kf * PKA_slash_R2C2_minus_cAMP * cAMP - kb * PKA_slash_R2C2_minus_cAMP2
   with kf = 4.86e-15 litre^2 10^-6 mole^-1 second^-1, kb = 2.97e-15 litre second^-1
   For now let us set this to the same Km (1e-7M) as site B. This gives kf/kb = .7e-7M * 1e6 / (6e5^2) : 1/(6e5^2) = 2e-13:2.77e-12 Smith et al have better values. They say that this is cooperative, so the consts are now kf/kb =8.3e-4
19. PKA_slash_cAMP_minus_bind_minus_site_minus_A1: PKA_slash_R2C2_minus_cAMP2 [geometry] + cAMP [geometry] <=> PKA_slash_R2C2_minus_cAMP3 [geometry]
   rate = kf * PKA_slash_R2C2_minus_cAMP2 * cAMP - kb * PKA_slash_R2C2_minus_cAMP3
   with kf = 6.75005e-15 litre^2 10^-6 mole^-1 second^-1, kb = 9.9e-15 litre second^-1
20. PKA_slash_cAMP_minus_bind_minus_site_minus_A2: cAMP [geometry] + PKA_slash_R2C2_minus_cAMP3 [geometry] <=> PKA_slash_R2C2_minus_cAMP4 [geometry]
   rate = kf * cAMP * PKA_slash_R2C2_minus_cAMP3 - kb * PKA_slash_R2C2_minus_cAMP4
   with kf = 6.75005e-15 litre^2 10^-6 mole^-1 second^-1, kb = 2.925e-15 litre second^-1
21. PKA_slash_Release_minus_C1: PKA_slash_R2C2_minus_cAMP4 [geometry] <=> PKA_minus_active [geometry] + PKA_slash_R2C_minus_cAMP4 [geometry]
   rate = kf * PKA_slash_R2C2_minus_cAMP4 - kb * PKA_minus_active * PKA_slash_R2C_minus_cAMP4
   with kf = 5.4e-15 litre second^-1, kb = 1.61998e-15 litre^2 10^-6 mole^-1 second^-1
   This has to be fast, as the activation of PKA by cAMP is also fast. kf was 10
22. PKA_slash_Release_minus_C2: PKA_slash_R2C_minus_cAMP4 [geometry] <=> PKA_minus_active [geometry] + PKA_slash_R2_minus_cAMP4 [geometry]
   rate = kf * PKA_slash_R2C_minus_cAMP4 - kb * PKA_minus_active * PKA_slash_R2_minus_cAMP4
   with kf = 5.4e-15 litre second^-1, kb = 1.61998e-15 litre^2 10^-6 mole^-1 second^-1
23. PKA_slash_inhib_minus_PKA: PKA_minus_active [geometry] + PKA_slash_PKA_minus_inhibitor [geometry] <=> PKA_slash_inhibited_minus_PKA [geometry]
   rate = kf * PKA_minus_active * PKA_slash_PKA_minus_inhibitor - kb * PKA_slash_inhibited_minus_PKA
   with kf = 5.39995e-15 litre^2 10^-6 mole^-1 second^-1, kb = 9e-17 litre second^-1
   This has to be set to zero for matching the expts in vitro. In vivo we need to consider the inhibition though. kf = 1e-5 kb = 1
24. AC_slash_CaM_minus_bind_minus_AC1: CaM_minus_Ca4 [geometry] + AC_slash_AC1 [geometry] <=> AC_slash_AC1_minus_CaM [geometry]
   rate = kf * CaM_minus_Ca4 * AC_slash_AC1 - kb * AC_slash_AC1_minus_CaM
   with kf = 4.49997e-15 litre^2 10^-6 mole^-1 second^-1, kb = 9e-17 litre second^-1
   Half-max at 20 nM CaM (Tang et al JBC 266:13 8595-8603 1991 kb/kf = 20 nM = 12000 #/cell so kf = kb/12000 = kb * 8.333e-5
25. AC_slash_dephosph_minus_AC2: AC_slash_AC2_star_ [geometry] <=> AC_slash_AC2 [geometry]
   rate = kf * AC_slash_AC2_star_ - kb * AC_slash_AC2
   with kf = 9e-18 litre second^-1, kb = 0 litre second^-1
   Random rate.
26. AC_slash_dephosph_minus_PDE: AC_slash_cAMP_minus_PDE_star_ [geometry] <=> AC_slash_cAMP_minus_PDE [geometry]
   rate = kf * AC_slash_cAMP_minus_PDE_star_ - kb * AC_slash_cAMP_minus_PDE
   with kf = 9e-19 litre second^-1, kb = 0 litre second^-1
   The rates for this are poorly constrained. In adipocytes (probably a different PDE) the dephosphorylation is complete within 15 min, but there are no intermediate time points so it could be much faster. Identity of phosphatase etc is still unknown.
27. AC_slash_CaM_bind_PDE1: AC_slash_PDE1 [geometry] + CaM_minus_Ca4 [geometry] <=> AC_slash_CaM_dot_PDE1 [geometry]
   rate = kf * AC_slash_PDE1 * CaM_minus_Ca4 - kb * AC_slash_CaM_dot_PDE1
   with kf = 6.47984e-14 litre^2 10^-6 mole^-1 second^-1, kb = 4.5e-16 litre second^-1
   For olf epi PDE1, affinity is 7 nM. Assume same for brain. Reaction should be pretty fast. Assume kb = 5/sec. Then kf = 5 / (0.007 * 6e5) = 1.2e-3
28. AC_slash_cAMP_diffusion: cAMP [geometry] <=> AC_slash_cAMP_in_dend [geometry_sbo_2_sbc_]
   rate = kf * cAMP - kb * AC_slash_cAMP_in_dend
   with kf = 2.7e-14 litre second^-1, kb = 2.7e-14 litre second^-1
   Represents diffusion, from a volume of 9e-20 to 5e-18. Assuming neck dimensions of 0.1 x 0.1 microns, this works out to a diffusion const of about 270 um^2/sec, which is pretty conservative. It is what cAMP does in frog cilia.
29. CaMKII_minus_bind_minus_CaM_minus_PSD: CaMKII_minus_PSD [geometry_sbo_1_sbc_] + CaM_minus_Ca4_minus_PSD [geometry_sbo_1_sbc_] <=> CaMKII_minus_CaM_minus_PSD [geometry_sbo_1_sbc_]
   rate = kf * CaMKII_minus_PSD * CaM_minus_Ca4_minus_PSD - kb * CaMKII_minus_CaM_minus_PSD
   with kf = 4.99998e-16 litre^2 10^-6 mole^-1 second^-1, kb = 0 litre second^-1
30. transloc_1: CaMKII_slash_CaMKII_minus_CaM [geometry] + NMDAR [geometry_sbo_1_sbc_] <=> CaMKII_minus_CaM_minus_PSD [geometry_sbo_1_sbc_]
   rate = kf * CaMKII_slash_CaMKII_minus_CaM * NMDAR - kb * CaMKII_minus_CaM_minus_PSD
   with kf = 1.08e-20 litre^2 10^-6 mole^-1 second^-1, kb = 0 litre second^-1
   Rates to match curve in fig2 from Shen and Meyer, Science 284:162-166(1999), calculated for 6:1 alpha:beta CaMKII heterodimers
31. transloc_2: CaMKII_slash_CaMKII_minus_thr286_star__minus_CaM [geometry] + NMDAR [geometry_sbo_1_sbc_] <=> CaMKII_minus_thr286_minus_CaM_minus_PSD [geometry_sbo_1_sbc_]
   rate = kf * CaMKII_slash_CaMKII_minus_thr286_star__minus_CaM * NMDAR - kb * CaMKII_minus_thr286_minus_CaM_minus_PSD
   with kf = 1.08e-20 litre^2 10^-6 mole^-1 second^-1, kb = 0 litre second^-1
   Same as for transloc_1
32. back_1: CaMKII_minus_PSD [geometry_sbo_1_sbc_] <=> CaMKII_slash_CaMKII [geometry] + NMDAR [geometry_sbo_1_sbc_]
   rate = kf * CaMKII_minus_PSD - kb * CaMKII_slash_CaMKII * NMDAR
   with kf = 3e-18 litre second^-1, kb = 5.4e-21 litre^2 10^-6 mole^-1 second^-1
   Rates set by the translocation experiments of Shen and Meyer, Science 1999.
33. back_2: CaMKII_minus_thr305_minus_PSD [geometry_sbo_1_sbc_] <=> CaMKII_slash_CaMK_minus_thr305 [geometry] + NMDAR [geometry_sbo_1_sbc_]
   rate = kf * CaMKII_minus_thr305_minus_PSD - kb * CaMKII_slash_CaMK_minus_thr305 * NMDAR
   with kf = 3e-18 litre second^-1, kb = 5.4e-21 litre^2 10^-6 mole^-1 second^-1
   Same as for back_1
34. CaMKII_minus_thr286_minus_bind_minus_CaM_minus_PSD: CaMKII_minus_thr286_minus_PSD [geometry_sbo_1_sbc_] + CaM_minus_Ca4_minus_PSD [geometry_sbo_1_sbc_] <=> CaMKII_minus_thr286_minus_CaM_minus_PSD [geometry_sbo_1_sbc_]
   rate = kf * CaMKII_minus_thr286_minus_PSD * CaM_minus_Ca4_minus_PSD - kb * CaMKII_minus_thr286_minus_CaM_minus_PSD
   with kf = 1.00002e-14 litre^2 10^-6 mole^-1 second^-1, kb = 1e-18 litre second^-1
   Same values as for the main compartment Can the main compartment pool of Ca/CaM be used?
35. Ca_stoch_cyt: Ca_control_cyt [geometry] <=> Ca [geometry]
   rate = kf * Ca_control_cyt - kb * Ca
   with kf = 9e-15 litre second^-1, kb = 9e-15 litre second^-1
36. equilib: CaM_minus_Ca4_minus_PSD [geometry_sbo_1_sbc_] <=> CaM_minus_Ca4 [geometry]
   rate = kf * CaM_minus_Ca4_minus_PSD - kb * CaM_minus_Ca4
   with kf = 5.4e-15 litre second^-1, kb = 5.4e-15 litre second^-1
   Diffusional equilibrium between PSD- and cytosolic compartment. According to D. Bary in Cell Movements 2nd ed 2001 D for proteins is 5e-7 cm^2/s giving 10 ms for a translocation of 1 um.
37. PP1_PSD_slash_dissoc_minus_PP1_minus_I1: PP1_PSD_slash_PP1_minus_I1 [geometry_sbo_1_sbc_] <=> PP1_PSD_slash_I1 [geometry_sbo_1_sbc_] + PP1_minus_active_PSD [geometry_sbo_1_sbc_]
   rate = kf * PP1_PSD_slash_PP1_minus_I1 - kb * PP1_PSD_slash_I1 * PP1_minus_active_PSD
   with kf = 1e-17 litre second^-1, kb = 0 litre^2 10^-6 mole^-1 second^-1
   Let us assume that the equil in this case is very far over to the right. This is probably safe.
38. Inact_minus_PP1: PP1_PSD_slash_I1_star_ [geometry_sbo_1_sbc_] + PP1_minus_active_PSD [geometry_sbo_1_sbc_] <=> PP1_PSD_slash_PP1_minus_I1_star_ [geometry_sbo_1_sbc_]
   rate = kf * PP1_PSD_slash_I1_star_ * PP1_minus_active_PSD - kb * PP1_PSD_slash_PP1_minus_I1_star_
   with kf = 4.9998e-15 litre^2 10^-6 mole^-1 second^-1, kb = 1e-18 litre second^-1
   K inhib = 1nM from Cohen Ann Rev Bioch 1989, 4 nM from Foukes et al Assume 2 nM. kf /kb = 8.333e-4
39. CaM_minus_Ca3_minus_bind_minus_Ca: CaM_minus_Ca3 [geometry] + Ca [geometry] <=> CaM_minus_Ca4 [geometry]
   rate = kf * CaM_minus_Ca3 * Ca - kb * CaM_minus_Ca4
   with kf = 4.18499e-17 litre^2 10^-6 mole^-1 second^-1, kb = 9e-16 litre second^-1
   Use K3 = 21.5 uM here from Stemmer and Klee table 3. kb/kf =21.5 * 6e5 so kf = 7.75e-7, kb = 10
40. endo_const: AMPAR_slash_GluR23_M [geometry_sbo_1_sbc_] <=> AMPAR_slash_GluR23_I [geometry]
   rate = kf * AMPAR_slash_GluR23_M - kb * AMPAR_slash_GluR23_I
   with kf = 3.5e-21 litre second^-1, kb = 1.26e-19 litre second^-1
41. AMPAR_slash_recycle_star__star_: AMPAR_memb_slash_A831_star__B831_star_ [geometry_sbo_1_sbc_] <=> AMPAR_slash_A831_star__B831_star_ [geometry] + Anchor [geometry_sbo_1_sbc_]
   rate = kf * AMPAR_memb_slash_A831_star__B831_star_ - kb * AMPAR_slash_A831_star__B831_star_ * Anchor
   with kf = 8e-21 litre second^-1, kb = 0 litre^2 10^-6 mole^-1 second^-1
42. AMPAR_slash_recycle__star_: AMPAR_memb_slash_A_B831_star_ [geometry_sbo_1_sbc_] <=> AMPAR_slash_A_B831_star_ [geometry] + Anchor [geometry_sbo_1_sbc_]
   rate = kf * AMPAR_memb_slash_A_B831_star_ - kb * AMPAR_slash_A_B831_star_ * Anchor
   with kf = 8e-21 litre second^-1, kb = 0 litre^2 10^-6 mole^-1 second^-1
43. AMPAR_slash_recycle_star__: AMPAR_memb_slash_A831_star__B [geometry_sbo_1_sbc_] <=> AMPAR_slash_A831_star__B [geometry] + Anchor [geometry_sbo_1_sbc_]
   rate = kf * AMPAR_memb_slash_A831_star__B - kb * AMPAR_slash_A831_star__B * Anchor
   with kf = 8e-21 litre second^-1, kb = 0 litre^2 10^-6 mole^-1 second^-1
44. AMPAR_slash_recycle__: AMPAR_memb_slash_A_B [geometry_sbo_1_sbc_] <=> AMPAR_slash_A_B [geometry] + Anchor [geometry_sbo_1_sbc_]
   rate = kf * AMPAR_memb_slash_A_B - kb * AMPAR_slash_A_B * Anchor
   with kf = 8e-21 litre second^-1, kb = 0 litre^2 10^-6 mole^-1 second^-1
45. AMPAR_slash_degrade_star__star_: AMPAR_slash_A835_star_845_star__B835_star_845_star_ [geometry] <=> AMPAR_slash_AMPAR_deg [geometry]
   rate = kf * AMPAR_slash_A835_star_845_star__B835_star_845_star_ - kb * AMPAR_slash_AMPAR_deg
   with kf = 3.24e-21 litre second^-1, kb = 0 litre second^-1
46. AMPAR_slash_degrade__star_: AMPAR_slash_A845_star__B831_star_845_star_ [geometry] <=> AMPAR_slash_AMPAR_deg [geometry]
   rate = kf * AMPAR_slash_A845_star__B831_star_845_star_ - kb * AMPAR_slash_AMPAR_deg
   with kf = 3.24e-21 litre second^-1, kb = 0 litre second^-1
47. AMPAR_slash_degrade_star__: AMPAR_slash_A831_star_845_star__B845_star_ [geometry] <=> AMPAR_slash_AMPAR_deg [geometry]
   rate = kf * AMPAR_slash_A831_star_845_star__B845_star_ - kb * AMPAR_slash_AMPAR_deg
   with kf = 3.24e-21 litre second^-1, kb = 0 litre second^-1
48. AMPAR_slash_degrade__: AMPAR_slash_A845_star__B845_star_ [geometry] <=> AMPAR_slash_AMPAR_deg [geometry]
   rate = kf * AMPAR_slash_A845_star__B845_star_ - kb * AMPAR_slash_AMPAR_deg
   with kf = 3.24e-21 litre second^-1, kb = 0 litre second^-1
49. AMPAR_slash_exo_reg_star__star_: AMPAR_slash_A835_star_845_star__B835_star_845_star_ [geometry] + Anchor [geometry_sbo_1_sbc_] <=> AMPAR_memb_slash_A835_star_845_star__B835_star_845_star_ [geometry_sbo_1_sbc_]
   rate = kf * AMPAR_slash_A835_star_845_star__B835_star_845_star_ * Anchor - kb * AMPAR_memb_slash_A835_star_845_star__B835_star_845_star_
   with kf = 1.08e-19 litre^2 10^-6 mole^-1 second^-1, kb = 8e-20 litre second^-1
50. AMPAR_slash_exo_reg__star_: AMPAR_slash_A845_star__B831_star_845_star_ [geometry] + Anchor [geometry_sbo_1_sbc_] <=> AMPAR_memb_slash_A845_star__B831_star_845_star_ [geometry_sbo_1_sbc_]
   rate = kf * AMPAR_slash_A845_star__B831_star_845_star_ * Anchor - kb * AMPAR_memb_slash_A845_star__B831_star_845_star_
   with kf = 1.08e-19 litre^2 10^-6 mole^-1 second^-1, kb = 8e-20 litre second^-1
51. AMPAR_slash_exo_reg_star__: AMPAR_slash_A831_star_845_star__B845_star_ [geometry] + Anchor [geometry_sbo_1_sbc_] <=> AMPAR_memb_slash_A831_star_845_star__B845_star_ [geometry_sbo_1_sbc_]
   rate = kf * AMPAR_slash_A831_star_845_star__B845_star_ * Anchor - kb * AMPAR_memb_slash_A831_star_845_star__B845_star_
   with kf = 1.08e-19 litre^2 10^-6 mole^-1 second^-1, kb = 8e-20 litre second^-1
52. AMPAR_slash_exo_reg__: AMPAR_slash_A845_star__B845_star_ [geometry] + Anchor [geometry_sbo_1_sbc_] <=> AMPAR_memb_slash_A845_star__B845_star_ [geometry_sbo_1_sbc_]
   rate = kf * AMPAR_slash_A845_star__B845_star_ * Anchor - kb * AMPAR_memb_slash_A845_star__B845_star_
   with kf = 1.08e-19 litre^2 10^-6 mole^-1 second^-1, kb = 8e-20 litre second^-1
   Exo rates are scaled from earlier model versions to account for binding of anchor. We have about 200 molecules of anchor in the whole model. Here we select rates to give us a max of about 150 molecules of GluR at the synapse.
53. CaMKII_minus_diss_minus_CaM: CaMKII_minus_CaM_minus_PSD [geometry_sbo_1_sbc_] <=> CaM_minus_Ca4_minus_PSD [geometry_sbo_1_sbc_] + CaMKII_minus_PSD [geometry_sbo_1_sbc_]
   rate = kf * CaMKII_minus_CaM_minus_PSD - kb * CaM_minus_Ca4_minus_PSD * CaMKII_minus_PSD
   with kf = 5e-17 litre second^-1, kb = 0 litre^2 10^-6 mole^-1 second^-1
54. PKC_minus_stoch_minus_input: PKC_minus_control [geometry] <=> PKC_minus_active [geometry]
   rate = kf * PKC_minus_control - kb * PKC_minus_active
   with kf = 2.25e-16 litre second^-1, kb = 2.25e-16 litre second^-1
55. Ca_stoch_PSD: Ca_control_PSD [geometry_sbo_1_sbc_] <=> Ca_minus_PSD [geometry_sbo_1_sbc_]
   rate = kf * Ca_control_PSD - kb * Ca_minus_PSD
   with kf = 1e-15 litre second^-1, kb = 1e-15 litre second^-1
56. Stoch_Basal_CaMKII_PSD: basal_CaMKII_PSD_control [geometry_sbo_1_sbc_] <=> basal_CaMKII_PSD [geometry_sbo_1_sbc_]
   rate = kf * basal_CaMKII_PSD_control - kb * basal_CaMKII_PSD
   with kf = 1e-17 litre second^-1, kb = 1e-17 litre second^-1
57. turnover: AMPAR_bulk [geometry_sbo_2_sbc_] <=> AMPAR_slash_A_B [geometry]
   rate = kf * AMPAR_bulk - kb * AMPAR_slash_A_B
   with kf = 9e-17 litre second^-1, kb = 9e-17 litre second^-1
   Represents both synthesis and degradation of the receptor. The rate is set to be rather fast for now. The forward rate also includes scaling terms because the AMPAR_bulk is in the dendritic volume of 5e-18. This means that we need to lower Kf to account for the difference in volumes. Effectively Kf is 1/sec, but the scaled version becomes 9e-20/5e-18 = 0.018
58. PP1_minus_active_slash_Deph_minus_thr286_1: CaMKII_slash_CaMKII_minus_thr286_star__minus_CaM [geometry] + PP1_minus_active [geometry] <=> PP1_minus_active_slash_Deph_minus_thr286_slash_Deph_minus_thr286_cplx [geometry]
   rate = k1 * CaMKII_slash_CaMKII_minus_thr286_star__minus_CaM * PP1_minus_active - k2 * PP1_minus_active_slash_Deph_minus_thr286_slash_Deph_minus_thr286_cplx
   with k1 = 2.20629e-16 litre^2 10^-6 mole^-1 second^-1, k2 = 9e-16 litre second^-1
59. PP1_minus_active_slash_Deph_minus_thr286_2: PP1_minus_active_slash_Deph_minus_thr286_slash_Deph_minus_thr286_cplx [geometry] => CaMKII_slash_CaMKII_minus_CaM [geometry] + PP1_minus_active [geometry]
   rate = k3 * PP1_minus_active_slash_Deph_minus_thr286_slash_Deph_minus_thr286_cplx
   with k3 = 2.25e-16 litre second^-1
60. PP1_minus_active_slash_Deph_minus_thr286b_1: CaMKII_slash_CaMKII_minus_thr286 [geometry] + PP1_minus_active [geometry] <=> PP1_minus_active_slash_Deph_minus_thr286b_slash_Deph_minus_thr286b_cplx [geometry]
   rate = k1 * CaMKII_slash_CaMKII_minus_thr286 * PP1_minus_active - k2 * PP1_minus_active_slash_Deph_minus_thr286b_slash_Deph_minus_thr286b_cplx
   with k1 = 2.20629e-16 litre^2 10^-6 mole^-1 second^-1, k2 = 9e-16 litre second^-1
61. PP1_minus_active_slash_Deph_minus_thr286b_2: PP1_minus_active_slash_Deph_minus_thr286b_slash_Deph_minus_thr286b_cplx [geometry] => CaMKII_slash_CaMKII [geometry] + PP1_minus_active [geometry]
   rate = k3 * PP1_minus_active_slash_Deph_minus_thr286b_slash_Deph_minus_thr286b_cplx
   with k3 = 2.25e-16 litre second^-1
62. PP1_minus_active_slash_Deph_minus_thr305_1: CaMKII_slash_CaMKII_star__star__star_ [geometry] + PP1_minus_active [geometry] <=> PP1_minus_active_slash_Deph_minus_thr305_slash_Deph_minus_thr305_cplx [geometry]
   rate = k1 * CaMKII_slash_CaMKII_star__star__star_ * PP1_minus_active - k2 * PP1_minus_active_slash_Deph_minus_thr305_slash_Deph_minus_thr305_cplx
   with k1 = 2.20629e-16 litre^2 10^-6 mole^-1 second^-1, k2 = 9e-16 litre second^-1
63. PP1_minus_active_slash_Deph_minus_thr305_2: PP1_minus_active_slash_Deph_minus_thr305_slash_Deph_minus_thr305_cplx [geometry] => CaMKII_slash_CaMKII_minus_thr286 [geometry] + PP1_minus_active [geometry]
   rate = k3 * PP1_minus_active_slash_Deph_minus_thr305_slash_Deph_minus_thr305_cplx
   with k3 = 2.25e-16 litre second^-1
64. PP1_minus_active_slash_Deph_minus_thr286c_1: CaMKII_slash_CaMKII_star__star__star_ [geometry] + PP1_minus_active [geometry] <=> PP1_minus_active_slash_Deph_minus_thr286c_slash_Deph_minus_thr286c_cplx [geometry]
   rate = k1 * CaMKII_slash_CaMKII_star__star__star_ * PP1_minus_active - k2 * PP1_minus_active_slash_Deph_minus_thr286c_slash_Deph_minus_thr286c_cplx
   with k1 = 2.20629e-16 litre^2 10^-6 mole^-1 second^-1, k2 = 9e-16 litre second^-1
65. PP1_minus_active_slash_Deph_minus_thr286c_2: PP1_minus_active_slash_Deph_minus_thr286c_slash_Deph_minus_thr286c_cplx [geometry] => CaMKII_slash_CaMK_minus_thr305 [geometry] + PP1_minus_active [geometry]
   rate = k3 * PP1_minus_active_slash_Deph_minus_thr286c_slash_Deph_minus_thr286c_cplx
   with k3 = 2.25e-16 litre second^-1
66. PP1_minus_active_slash_Deph_minus_thr305a_1: CaMKII_slash_CaMK_minus_thr305 [geometry] + PP1_minus_active [geometry] <=> PP1_minus_active_slash_Deph_minus_thr305a_slash_Deph_minus_thr305a_cplx [geometry]
   rate = k1 * CaMKII_slash_CaMK_minus_thr305 * PP1_minus_active - k2 * PP1_minus_active_slash_Deph_minus_thr305a_slash_Deph_minus_thr305a_cplx
   with k1 = 2.20629e-16 litre^2 10^-6 mole^-1 second^-1, k2 = 9e-16 litre second^-1
67. PP1_minus_active_slash_Deph_minus_thr305a_2: PP1_minus_active_slash_Deph_minus_thr305a_slash_Deph_minus_thr305a_cplx [geometry] => CaMKII_slash_CaMKII [geometry] + PP1_minus_active [geometry]
   rate = k3 * PP1_minus_active_slash_Deph_minus_thr305a_slash_Deph_minus_thr305a_cplx
   with k3 = 2.25e-16 litre second^-1
68. PKA_minus_active_slash_phosph_minus_PDE_1: AC_slash_cAMP_minus_PDE [geometry] + PKA_minus_active [geometry] <=> PKA_minus_active_slash_phosph_minus_PDE_slash_phosph_minus_PDE_cplx [geometry]
   rate = k1 * AC_slash_cAMP_minus_PDE * PKA_minus_active - k2 * PKA_minus_active_slash_phosph_minus_PDE_slash_phosph_minus_PDE_cplx
   with k1 = 5.39995e-16 litre^2 10^-6 mole^-1 second^-1, k2 = 3.24e-15 litre second^-1
   Same rates as PKA-phosph-I1
69. PKA_minus_active_slash_phosph_minus_PDE_2: PKA_minus_active_slash_phosph_minus_PDE_slash_phosph_minus_PDE_cplx [geometry] => AC_slash_cAMP_minus_PDE_star_ [geometry] + PKA_minus_active [geometry]
   rate = k3 * PKA_minus_active_slash_phosph_minus_PDE_slash_phosph_minus_PDE_cplx
   with k3 = 8.1e-16 litre second^-1
70. PKA_minus_active_slash_PKA_minus_phosph_minus_I1_1: PP1_slash_I1 [geometry] + PKA_minus_active [geometry] <=> PKA_minus_active_slash_PKA_minus_phosph_minus_I1_slash_PKA_minus_phosph_minus_I1_cplx [geometry]
   rate = k1 * PP1_slash_I1 * PKA_minus_active - k2 * PKA_minus_active_slash_PKA_minus_phosph_minus_I1_slash_PKA_minus_phosph_minus_I1_cplx
   with k1 = 5.39995e-16 litre^2 10^-6 mole^-1 second^-1, k2 = 3.24e-15 litre second^-1
   #s from Bramson et al CRC crit rev Biochem 15:2 93-124. They have a huge list of peptide substrates and I have chosen high-ish rates. These consts give too much PKA activity, so lower Vmax 1/3. Now, k1 = 3e-5, k2 = 36, k3 = 9 (still pretty fast). Also lower Km 1/3 so k1 = 1e-5 Cohen et al FEBS Lett 76:182-86 1977 say rate =30% PKA act on phosphokinase beta.
71. PKA_minus_active_slash_PKA_minus_phosph_minus_I1_2: PKA_minus_active_slash_PKA_minus_phosph_minus_I1_slash_PKA_minus_phosph_minus_I1_cplx [geometry] => PP1_slash_I1_star_ [geometry] + PKA_minus_active [geometry]
   rate = k3 * PKA_minus_active_slash_PKA_minus_phosph_minus_I1_slash_PKA_minus_phosph_minus_I1_cplx
   with k3 = 8.1e-16 litre second^-1
72. PKA_minus_active_slash_PKA_minus_phosph_minus_I1_PSD_1: PP1_PSD_slash_I1 [geometry_sbo_1_sbc_] + PKA_minus_active [geometry] <=> PKA_minus_active_slash_PKA_minus_phosph_minus_I1_PSD_slash_PKA_minus_phosph_minus_I1_PSD_cplx [geometry]
   rate = k1 * PP1_PSD_slash_I1 * PKA_minus_active - k2 * PKA_minus_active_slash_PKA_minus_phosph_minus_I1_PSD_slash_PKA_minus_phosph_minus_I1_PSD_cplx
   with k1 = 5.99994e-17 litre^2 10^-6 mole^-1 second^-1, k2 = 3.24e-15 litre second^-1
73. PKA_minus_active_slash_PKA_minus_phosph_minus_I1_PSD_2: PKA_minus_active_slash_PKA_minus_phosph_minus_I1_PSD_slash_PKA_minus_phosph_minus_I1_PSD_cplx [geometry] => PP1_PSD_slash_I1_star_ [geometry_sbo_1_sbc_] + PKA_minus_active [geometry]
   rate = k3 * PKA_minus_active_slash_PKA_minus_phosph_minus_I1_PSD_slash_PKA_minus_phosph_minus_I1_PSD_cplx
   with k3 = 8.1e-16 litre second^-1
74. PKA_minus_active_slash_PKA_sbo_17_sbc__1: AMPAR_slash_A_B [geometry] + PKA_minus_active [geometry] <=> PKA_minus_active_slash_PKA_sbo_17_sbc__slash_PKA_sbo_17_sbc__cplx [geometry]
   rate = k1 * AMPAR_slash_A_B * PKA_minus_active - k2 * PKA_minus_active_slash_PKA_sbo_17_sbc__slash_PKA_sbo_17_sbc__cplx
   with k1 = 3.5999e-16 litre^2 10^-6 mole^-1 second^-1, k2 = 2.16e-15 litre second^-1
75. PKA_minus_active_slash_PKA_sbo_17_sbc__2: PKA_minus_active_slash_PKA_sbo_17_sbc__slash_PKA_sbo_17_sbc__cplx [geometry] => AMPAR_slash_A845_star__B [geometry] + PKA_minus_active [geometry]
   rate = k3 * PKA_minus_active_slash_PKA_sbo_17_sbc__slash_PKA_sbo_17_sbc__cplx
   with k3 = 5.4e-16 litre second^-1
76. PKA_minus_active_slash_PKA_sbo_16_sbc__1: AMPAR_slash_A831_star__B [geometry] + PKA_minus_active [geometry] <=> PKA_minus_active_slash_PKA_sbo_16_sbc__slash_PKA_sbo_16_sbc__cplx [geometry]
   rate = k1 * AMPAR_slash_A831_star__B * PKA_minus_active - k2 * PKA_minus_active_slash_PKA_sbo_16_sbc__slash_PKA_sbo_16_sbc__cplx
   with k1 = 3.5999e-16 litre^2 10^-6 mole^-1 second^-1, k2 = 2.16e-15 litre second^-1
77. PKA_minus_active_slash_PKA_sbo_16_sbc__2: PKA_minus_active_slash_PKA_sbo_16_sbc__slash_PKA_sbo_16_sbc__cplx [geometry] => AMPAR_slash_A831_star_845_star__B [geometry] + PKA_minus_active [geometry]
   rate = k3 * PKA_minus_active_slash_PKA_sbo_16_sbc__slash_PKA_sbo_16_sbc__cplx
   with k3 = 5.4e-16 litre second^-1
78. PKA_minus_active_slash_PKA_sbo_18_sbc__1: AMPAR_slash_A_B831_star_ [geometry] + PKA_minus_active [geometry] <=> PKA_minus_active_slash_PKA_sbo_18_sbc__slash_PKA_sbo_18_sbc__cplx [geometry]
   rate = k1 * AMPAR_slash_A_B831_star_ * PKA_minus_active - k2 * PKA_minus_active_slash_PKA_sbo_18_sbc__slash_PKA_sbo_18_sbc__cplx
   with k1 = 3.5999e-16 litre^2 10^-6 mole^-1 second^-1, k2 = 2.16e-15 litre second^-1
79. PKA_minus_active_slash_PKA_sbo_18_sbc__2: PKA_minus_active_slash_PKA_sbo_18_sbc__slash_PKA_sbo_18_sbc__cplx [geometry] => AMPAR_slash_A845_star__B831_star_ [geometry] + PKA_minus_active [geometry]
   rate = k3 * PKA_minus_active_slash_PKA_sbo_18_sbc__slash_PKA_sbo_18_sbc__cplx
   with k3 = 5.4e-16 litre second^-1
80. PKA_minus_active_slash_PKA_sbo_19_sbc__1: AMPAR_slash_A831_star__B831_star_ [geometry] + PKA_minus_active [geometry] <=> PKA_minus_active_slash_PKA_sbo_19_sbc__slash_PKA_sbo_19_sbc__cplx [geometry]
   rate = k1 * AMPAR_slash_A831_star__B831_star_ * PKA_minus_active - k2 * PKA_minus_active_slash_PKA_sbo_19_sbc__slash_PKA_sbo_19_sbc__cplx
   with k1 = 3.5999e-16 litre^2 10^-6 mole^-1 second^-1, k2 = 2.16e-15 litre second^-1
81. PKA_minus_active_slash_PKA_sbo_19_sbc__2: PKA_minus_active_slash_PKA_sbo_19_sbc__slash_PKA_sbo_19_sbc__cplx [geometry] => AMPAR_slash_A831_star_845_star__B831_star_ [geometry] + PKA_minus_active [geometry]
   rate = k3 * PKA_minus_active_slash_PKA_sbo_19_sbc__slash_PKA_sbo_19_sbc__cplx
   with k3 = 5.4e-16 litre second^-1
82. PKA_minus_active_slash_PKA_sbo_20_sbc__1: AMPAR_slash_A_B [geometry] + PKA_minus_active [geometry] <=> PKA_minus_active_slash_PKA_sbo_20_sbc__slash_PKA_sbo_20_sbc__cplx [geometry]
   rate = k1 * AMPAR_slash_A_B * PKA_minus_active - k2 * PKA_minus_active_slash_PKA_sbo_20_sbc__slash_PKA_sbo_20_sbc__cplx
   with k1 = 3.5999e-16 litre^2 10^-6 mole^-1 second^-1, k2 = 2.16e-15 litre second^-1
83. PKA_minus_active_slash_PKA_sbo_20_sbc__2: PKA_minus_active_slash_PKA_sbo_20_sbc__slash_PKA_sbo_20_sbc__cplx [geometry] => AMPAR_slash_A_B845_star_ [geometry] + PKA_minus_active [geometry]
   rate = k3 * PKA_minus_active_slash_PKA_sbo_20_sbc__slash_PKA_sbo_20_sbc__cplx
   with k3 = 5.4e-16 litre second^-1
84. PKA_minus_active_slash_PKA_sbo_21_sbc__1: AMPAR_slash_A831_star__B [geometry] + PKA_minus_active [geometry] <=> PKA_minus_active_slash_PKA_sbo_21_sbc__slash_PKA_sbo_21_sbc__cplx [geometry]
   rate = k1 * AMPAR_slash_A831_star__B * PKA_minus_active - k2 * PKA_minus_active_slash_PKA_sbo_21_sbc__slash_PKA_sbo_21_sbc__cplx
   with k1 = 3.5999e-16 litre^2 10^-6 mole^-1 second^-1, k2 = 2.16e-15 litre second^-1
85. PKA_minus_active_slash_PKA_sbo_21_sbc__2: PKA_minus_active_slash_PKA_sbo_21_sbc__slash_PKA_sbo_21_sbc__cplx [geometry] => AMPAR_slash_A831_star__B845_star_ [geometry] + PKA_minus_active [geometry]
   rate = k3 * PKA_minus_active_slash_PKA_sbo_21_sbc__slash_PKA_sbo_21_sbc__cplx
   with k3 = 5.4e-16 litre second^-1
86. PKA_minus_active_slash_PKA_sbo_22_sbc__1: AMPAR_slash_A_B831_star_ [geometry] + PKA_minus_active [geometry] <=> PKA_minus_active_slash_PKA_sbo_22_sbc__slash_PKA_sbo_22_sbc__cplx [geometry]
   rate = k1 * AMPAR_slash_A_B831_star_ * PKA_minus_active - k2 * PKA_minus_active_slash_PKA_sbo_22_sbc__slash_PKA_sbo_22_sbc__cplx
   with k1 = 3.5999e-16 litre^2 10^-6 mole^-1 second^-1, k2 = 2.16e-15 litre second^-1
87. PKA_minus_active_slash_PKA_sbo_22_sbc__2: PKA_minus_active_slash_PKA_sbo_22_sbc__slash_PKA_sbo_22_sbc__cplx [geometry] => AMPAR_slash_A_B831_star_845_star_ [geometry] + PKA_minus_active [geometry]
   rate = k3 * PKA_minus_active_slash_PKA_sbo_22_sbc__slash_PKA_sbo_22_sbc__cplx
   with k3 = 5.4e-16 litre second^-1
88. PKA_minus_active_slash_PKA_sbo_23_sbc__1: AMPAR_slash_A831_star__B831_star_ [geometry] + PKA_minus_active [geometry] <=> PKA_minus_active_slash_PKA_sbo_23_sbc__slash_PKA_sbo_23_sbc__cplx [geometry]
   rate = k1 * AMPAR_slash_A831_star__B831_star_ * PKA_minus_active - k2 * PKA_minus_active_slash_PKA_sbo_23_sbc__slash_PKA_sbo_23_sbc__cplx
   with k1 = 3.5999e-16 litre^2 10^-6 mole^-1 second^-1, k2 = 2.16e-15 litre second^-1
89. PKA_minus_active_slash_PKA_sbo_23_sbc__2: PKA_minus_active_slash_PKA_sbo_23_sbc__slash_PKA_sbo_23_sbc__cplx [geometry] => AMPAR_slash_A831_star__B831_star_845_star_ [geometry] + PKA_minus_active [geometry]
   rate = k3 * PKA_minus_active_slash_PKA_sbo_23_sbc__slash_PKA_sbo_23_sbc__cplx
   with k3 = 5.4e-16 litre second^-1
90. PKA_minus_active_slash_PKA_sbo_24_sbc__1: AMPAR_slash_A_B845_star_ [geometry] + PKA_minus_active [geometry] <=> PKA_minus_active_slash_PKA_sbo_24_sbc__slash_PKA_sbo_24_sbc__cplx [geometry]
   rate = k1 * AMPAR_slash_A_B845_star_ * PKA_minus_active - k2 * PKA_minus_active_slash_PKA_sbo_24_sbc__slash_PKA_sbo_24_sbc__cplx
   with k1 = 3.5999e-16 litre^2 10^-6 mole^-1 second^-1, k2 = 2.16e-15 litre second^-1
91. PKA_minus_active_slash_PKA_sbo_24_sbc__2: PKA_minus_active_slash_PKA_sbo_24_sbc__slash_PKA_sbo_24_sbc__cplx [geometry] => AMPAR_slash_A845_star__B845_star_ [geometry] + PKA_minus_active [geometry]
   rate = k3 * PKA_minus_active_slash_PKA_sbo_24_sbc__slash_PKA_sbo_24_sbc__cplx
   with k3 = 5.4e-16 litre second^-1